A KEGG ortholog group

[Functional classification]
* KEGG Orthology (KO) > Brite Hierarchies > Protein families: genetic information processing > Ubiquitin system
* Ubiquitin system > Ubiquitin ligases (E3) > Multi subunit type E3 > Cul4 complex > Target recognizing subunit (DCAF)

The ortholog described above: DDB1- and CUL4-associated factor 4
KEGG ortholog K11799
Symbol: DCAF4

[Genes in model organisms]
* Homo sapiens (human): DCAF4L2, DCAF4, DCAF4L1
* Mus musculus (house mouse): Dcaf4
* Caenorhabditis elegans (nematode): F47D12.9
* Arabidopsis thaliana (thale cress): AT5G17370
* Rattus norvegicus (rat): Dcaf4
* Danio rerio (zebrafish): wdr21
* Schizosaccharomyces pombe (fission yeast): wdr21
* Oryza sativa japonica (Japanese rice): 4342207

[References]
* Jin J et al. A family of diverse Cul4-Ddb1-interacting proteins includes Cdt2, which is required for S phase destruction of the replication factor Cdt1. Mol Cell 23:709-21 (2006) doi:10.1016/j.molcel.2006.08.010
